Caption: (a) The figure shows the consensus tree of liposarcoma subtypes. The tree is rooted with expression data of human mesenchymal stem cells (hMSC), and expression data of normal fat cells is included as well. The differentiation pathway from hMSC to normal fat cells is represented in purple. The pink points represent common ancestors of (sets of) subtypes. The boxed numbers specify bootstrap values of branches. The tree indicates that dedifferentiated liposarcoma is most similar to stem cells, followed by pleomorphic, myxoid, round-cell, and finally well-differentiated liposarcoma. (b) The figure shows a schematic representation of the correlation of adipogenesis to liposarcoma differentiation. In , human mesenchymal stem cells were differentiated in vitro to produce fat cells, and gene expression was measured for five different time points during the differentiation. The expression data of four different liposarcoma subtypes was then compared to the data obtained from the differentiation time course. This comparison identified dedifferentiated liposarcoma as the subtype most similar to stem cells, followed by pleomorphic, myxoid/round-cell, and well-differentiated liposarcoma. The correspondence between the results of our algorithm applied to gene expression datasets and these experimentally derived results serves as a validation of our methodology. Adapted from .
Paper: A Differentiation-Based Phylogeny of Cancer Subtypes. Markus Riester, et al. PLoS Comput Biol. 2010 May;6(5):e1000777. PMC2865519, F4
Pathway figure: A Differentiation-Based Phylogeny of Cancer Subtypes
